Prkcg (protein kinase C, gamma)
Mus musculus, PhosphoSitePlus regulatory sites

Protein type: EC 2.7.11.13; KINASE; Kinase, protein; Protein kinase, AGC; Protein kinase, Ser/Thr (non-receptor)
UniProt: P63318

Modified sites with a known effect (1):
- T514 phosphorylation: FPGSTTRtFCGTPDY | domain Pkinase | function: intracellular localization; phosphorylation; enzymatic activity, induced | process: exocytosis, induced | PMID 27531930; 35977516
